A human disease entry

This disease is Antiphospholipid syndrome.
KEGG disease H01697
Category: Hematologic disease

Antiphospholipid syndrome (APS) is characterized by a variety of clinical and immunological manifestations. The clinical hallmarks of this syndrome are thrombosisand poor obstetric outcomes in the presence of antiphospholipid antibodies. APS can occur within the context of several diseases, mainly autoimmune disorders, and is then called secondary APS. About 40% of patients with systemic lupus erythematosus (SLE) have antiphospholipid antibodies, but less than 40% of them will eventually have thrombotic events. On the other hand, it may be also be present without any recognizable disease, or so-called primary APS. Pregnancy complications in APS, such as recurrent unexplained abortions, fetal loss, preeclampsia, and premature birth, have been attributed to placental thrombosis and infarcts, and management of these patients is based on attenuating the procoagulant state. Treatment with low-dose aspirin (LDA) and heparinoids has become a conventional option for pregnant women with APS. Possible future therapies for non-pregnant patients with antiphospholipid syndrome are statins, rituximab, and new anticoagulant drugs.

Classification
Human diseases in ICD-11 classification > 04 Diseases of the immune system > Nonorgan specific systemic autoimmune disorders > 4A45  Antiphospholipid syndrome

Comment
See also H00080 Systemic lupus erythematosus

Cross-references
ICD-11: 4A45
MeSH: D016736
OMIM: 107320

References
Ruiz-Irastorza G et al. Antiphospholipid syndrome. Lancet 376:1498-509 (2010) doi:10.1016/S0140-6736(10)60709-X
Yelnik CM et al. Lupus anticoagulant is the main predictor of adverse pregnancy outcomes in aPL-positive patients: validation of PROMISSE study results. Lupus Sci Med 3:e000131 (2016) doi:10.1136/lupus-2015-000131
Lefkou E et al. Pravastatin improves pregnancy outcomes in obstetric antiphospholipid syndrome refractory to antithrombotic therapy. J Clin Invest 126:2933-40 (2016) doi:10.1172/JCI86957
Gezer S. Antiphospholipid syndrome. Dis Mon 49:696-741 (2003) doi:10.1016/j.disamonth.2003.10.001
